Possible Homo sapiens genes, matched automatically to the figure's text: MAPK13, MAPK1, MAPK8, MAPK9, MAPK10, MAPK3, MAPK11, MAPK14, FGF20, MAPK12

Caption: Action mechanism of FGF20 on dopaminergic neurons. FGF20 acts on dopaminergic neurons in a paracrine manner. FGF20 binds to FGFR1c and the phosphorylation of specific cytoplasmic tyrosine residues. The phosphorylation of FGFR1c triggers activation of the MPAK pathway, which plays important roles in the survival of dopaminergic neurons.
Paper: Roles of FGF20 in dopaminergic neurons and Parkinson's disease. Nobuyuki Itoh, et al. Front Mol Neurosci. 2013;6:15. PMC3668169, F2
Pathway figure: Action mechanism of FGF20 on dopaminergic neurons
